Compound: 1-Epidactimicin
KEGG compound C17980

Properties
  Formula: C18H36N6O6
  Exact mass: 432.2696
  Mol weight: 432.52

Cross-references
  CAS: 103531-05-1
  PubChem: 96024200
  ChEBI: 81431
  KNApSAcK: C00017677
  J-GLOBAL: J247.932J
